UMP biosynthesis via de novo pathway in Salmonella paratyphi C (strain RKS4594)

Class: Pyrimidine metabolism

Sub-pathway: (S)-dihydroorotate from bicarbonate
Step 2 of 3: Aspartate carbamoyltransferase catalytic subunit, gene pyrB (SPC_4592), UniProt C0Q7B8, EC 2.1.3.2
  carbamoyl phosphate + L-aspartate = N-carbamoyl-L-aspartate + phosphate + H(+) [RHEA:20013]
  Evidence for the pathway: by sequence model
Step 3 of 3: Dihydroorotase, gene pyrC (SPC_2586), UniProt C0Q845, EC 3.5.2.3
  (S)-dihydroorotate + H2O = N-carbamoyl-L-aspartate + H(+) [RHEA:24296]
  Cofactors: Zn(2+)
  Evidence for the pathway: by sequence model

Sub-pathway: orotate from (S)-dihydroorotate (quinone route)
Step 1 of 1: Dihydroorotate dehydrogenase (quinone), gene pyrD (SPC_2691), UniProt C0PVS5, EC 1.3.5.2
  (S)-dihydroorotate + a quinone = orotate + a quinol [RHEA:30187]
  Cofactors: FMN
  Location: Cell membrane; Peripheral membrane protein
  Function: Catalyzes the conversion of dihydroorotate to orotate with quinone as electron acceptor.
  Evidence for the pathway: by sequence model

Sub-pathway: UMP from orotate
Step 1 of 2: Orotate phosphoribosyltransferase, gene pyrE (SPC_3815), UniProt C0Q1X4, EC 2.4.2.10
  orotidine 5'-phosphate + diphosphate = orotate + 5-phospho-alpha-D-ribose 1-diphosphate [RHEA:10380]
  Cofactors: Mg(2+)
  Evidence for the pathway: by sequence model
